A compound

[Properties]
  Formula: C7H9N5O2
  Exact mass: 195.0756
  Mol weight: 195.18

[Reactions]
  this compound + 4-Aminobenzoate <=> Dihydropteroate + H2O (R03066, EC 2.5.1.15)
  ATP + this compound <=> AMP + 6-Hydroxymethyl-7,8-dihydropterin diphosphate (R03503, EC 2.7.6.3)
  7,8-Dihydroneopterin <=> Glycolaldehyde + this compound (R03504, EC 4.1.2.25)
  Dihydroneopterin phosphate <=> this compound + Glycolaldehyde phosphate (R11718, EC 4.1.2.59)
  7,8-Dihydroneopterin 3'-triphosphate <=> this compound + Glycolaldehyde triphosphate (R11719, EC 4.1.2.60)

[Pathways]
  Folate biosynthesis (map00790)
  Metabolic pathways (map01100)
  Biosynthesis of cofactors (map01240)

[Modules]
  Tetrahydrofolate biosynthesis, GTP => THF (M00126)
  Tetrahydrofolate biosynthesis, mediated by ribA and trpF, GTP => THF (M00840)
  Tetrahydrofolate biosynthesis, mediated by PTPS, GTP => THF (M00841)

This compound is 6-(Hydroxymethyl)-7,8-dihydropterin.
KEGG compound C01300
Also called: 6-Hydroxymethyl-7,8-dihydropterin; 2-Amino-4-hydroxy-6-hydroxymethyl-7,8-dihydropteridine

[Cross-references]
  PubChem: 4518
  KNApSAcK: C00007501
  PDB-CCD: PH2[PDBj]
  NIKKAJI: J976.377E
